Organism: Homo sapiens

Regulation collected from pathway and interaction resources:
1. NFKB1 complex induces transcription of [this gene product] [ExTRI, TRRUST; PMID 11495920, 19928584]
2. NFKB1+NFKB2 complex induces transcription of [this gene product] [ExTRI, TRRUST; PMID 11495920, 19928584]
3. NFKB1+REL complex induces transcription of [this gene product] [ExTRI, TRRUST; PMID 11495920, 19928584]
4. NFKB1+RELA complex induces transcription of [this gene product] [ExTRI, TRRUST; PMID 11495920, 19928584]
5. NFKB1+RELB complex induces transcription of [this gene product] [ExTRI, TRRUST; PMID 11495920, 19928584]
6. NFKB2 complex induces transcription of [this gene product] [ExTRI, TRRUST; PMID 11495920, 19928584]
7. NFKB2+REL complex induces transcription of [this gene product] [ExTRI, TRRUST; PMID 11495920, 19928584]
8. NFKB2+RELA complex induces transcription of [this gene product] [ExTRI, TRRUST; PMID 11495920, 19928584]
9. NFKB2+RELB complex induces transcription of [this gene product] [ExTRI, TRRUST; PMID 11495920, 19928584]
10. REL complex induces transcription of [this gene product] [ExTRI, TRRUST; PMID 11495920, 19928584]
11. RELA complex induces transcription of [this gene product] [ExTRI, TRRUST; PMID 11495920, 19928584]
12. RELA+RELB complex induces transcription of [this gene product] [ExTRI, TRRUST; PMID 11495920, 19928584]
13. RELB complex induces transcription of [this gene product] [ExTRI, TRRUST; PMID 11495920, 19928584]
14. REL+RELA complex induces transcription of [this gene product] [ExTRI, TRRUST; PMID 11495920, 19928584]
15. REL+RELB complex induces transcription of [this gene product] [ExTRI, TRRUST; PMID 11495920, 19928584]
16. FOXA2 (Hepatocyte nuclear factor 3-beta) induces transcription of [this gene product] [ExTRI, GEREDB, NTNU.Curated; PMID 11495920]
17. FOXA3 (Hepatocyte nuclear factor 3-gamma) induces transcription of [this gene product] [TRRUST, DoRothEA confidence D; PMID 19706729]
18. NFAT5 (Nuclear factor of activated T-cells 5) induces transcription of [this gene product] [TRRUST, DoRothEA confidence D; PMID 17600221]
19. NFIC (Nuclear factor 1 C-type) represses transcription of [this gene product] [ExTRI, NTNU.Curated; PMID 19706729]
20. NFIX (Nuclear factor 1 X-type) represses transcription of [this gene product] [ExTRI, GEREDB, NTNU.Curated; PMID 19706729]
21. NFKB1 (Nuclear factor NF-kappa-B p105 subunit) induces transcription of [this gene product] [TRRUST, DoRothEA confidence D; PMID 19928584]
22. NR1I2 (Nuclear receptor subfamily 1 group I member 2) induces transcription of [this gene product] [ExTRI, NTNU.Curated; PMID 22253426]
23. NR3C1 (Glucocorticoid receptor) induces transcription of [this gene product] [ExTRI, NTNU.Curated; PMID 22253426]
24. RELA (Transcription factor p65) induces transcription of [this gene product] [TRRUST, DoRothEA confidence D; PMID 19928584]
25. SP1 (Transcription factor Sp1) induces transcription of [this gene product] [DoRothEA-A, ExTRI, GEREDB, HTRI, HTRIdb, NTNU.Curated, RegNetwork, TRED, TRRUST, DoRothEA confidence A; PMID 11495920]
26. SP3 (Transcription factor Sp3) induces transcription of [this gene product] [DoRothEA-A, ExTRI, GEREDB, HTRI, HTRIdb, NTNU.Curated, RegNetwork, TRED, TRRUST, DoRothEA confidence A; PMID 11495920]
27. TP73 (Tumor protein p73) regulates transcription of [this gene product] [HTRIdb; PMID 21245298]
28. USF1 (Upstream stimulatory factor 1) induces transcription of [this gene product] [ExTRI, GEREDB, NTNU.Curated, RegNetwork, TRED, DoRothEA confidence D; PMID 11495920]
29. VDR (Vitamin D3 receptor) induces transcription of [this gene product] [ExTRI, NTNU.Curated, TRRUST, DoRothEA confidence D; PMID 15358113]
30. Transcription factors without a cited paper, each regulates transcription of [this gene product]: CEBPA [PAZAR, RegNetwork, TRED, DoRothEA confidence A]
31. Small molecules without a cited paper, each acts on [this gene product]: 31703, 3385, 36314, 42611257, 9823820 [CancerDrugsDB]

Intercellular roles and location: intracellular, receptor, transmembrane

Target: CYP3A7
Identifier: P24462
Protein name: Cytochrome P450 3A7